Olfr763 (MGI:MGI:3030597)
GO-CAM causal activity model. Organism: Mus musculus.

Annotated activities:
- Or10p21 acts causally upstream of or within G protein-coupled receptor signaling pathway [sequence alignment: PMID 14611657]
- Or10p21 acts causally upstream of or within sensory perception of smell [sequence alignment: PMID 14611657]
- Or10p21 has olfactory receptor activity [sequence alignment: PMID 14611657]
Other statements:
- Or10p21 (located in membrane) [sequence alignment: PMID 14611657]